EC 3.4.22.34: legumain

Reaction catalysed:
- Hydrolysis of proteins and small molecule substrates at -Asn-|-Xaa- bonds
Other names: asparaginyl endopeptidase; bean endopeptidase; hemoglobinase; phaseolin; vicilin peptidohydrolase
Comments:
- Best known from legume seeds, the trematode Schistosoma mansoni and mammalian lysosomes.
- Not inhibited by compound E-64.
- Belongs to peptidase family C13.
Class: Hydrolases (EC 3.-.-.-) > Acting on peptide bonds (peptidases) (EC 3.4.-.-) > Cysteine endopeptidases (EC 3.4.22.-)

Swiss-Prot proteins (17 in 13 organisms):
- Arabidopsis thaliana (Mouse-ear cress): At2g25940 (P49047), bVPE (Q39044), dVPE (Q9LJX8), At4g32940 (Q39119)
- Bos taurus (Bovine): LGMN (Q95M12)
- Canavalia ensiformis (Jack bean) (Dolichos ensiformis): AEP1 (P49046)
- Fasciola hepatica (Liver fluke): P80527, P80530
- Homo sapiens (Human): LGMN (Q99538)
- Macaca fascicularis (Crab-eating macaque) (Cynomolgus monkey): LGMN (Q4R4T8)
- Mus musculus (Mouse): Lgmn (O89017)
- Oryza sativa subsp. indica (Rice): OsI_16797 (B8ASK4)
- Oryza sativa subsp. japonica (Rice): VPE1 (Q84LM2)
- Pongo abelii (Sumatran orangutan) (Pongo pygmaeus abelii): LGMN (Q5R5D9)
- Rattus norvegicus (Rat): Lgmn (Q9R0J8)
- Schistosoma japonicum (Blood fluke): HAEM (P42665)
- Schistosoma mansoni (Blood fluke): P09841
